Candidate Homo sapiens genes, from OCR of the figure and alias matching: PRKD3, PRKCB, CLTA, PRKCA, PRKCZ, PRKCQ, ACTC1, PRKCI, ACTG1, ACTG2, ACTA2, RAB5A, PRKCG, SLC9C1, CLTB, CLTC, ACTB, PRKCE, ACTA1, PRKCH, PRKCD

Caption: FMDV entered host cells by macropinocytosis and CME. For the macropinocytic entry, the binding of FMDV to RTKs may activate cellular actin modulators (Rac1, Pak1, and PKC) and other factors, such as NHEs and dynamin, which trigger actin rearrangement and plasma membrane ruffling. The virions are then internalized into macropinosomes, and the membrane fission events that separate the macropinosomes from the extracellular space occur in a myosin II-dependent manner. After closure, the early macropinosomes containing FMDV acquire Rab5 and EEA1, which facilitate intracellular trafficking. The acidic pH of macropinosomes may trigger viral uncoating. As an alternative entry route of FMDV, virion binding to integrin receptors induces viral internalization via CME. The internalized vesicle is then delivered to early endosomes, and the endosomal acidic pH triggers viral uncoating.
Paper: Productive Entry of Foot-and-Mouth Disease Virus via Macropinocytosis Independent of Phosphatidylinositol 3-Kinase. Shi-Chong Han, et al. Sci Rep. 2016;6:19294. PMC4725844, F13
Pathway figure: Productive Entry of Foot-and-Mouth Disease Virus via Macropinocytosis Independent of Phosphatidylinositol 3-Kinase
